# CDKN2C
Type: protein
Organism: Homo sapiens
Identifier: P42773
Protein name: Cyclin-dependent kinase 4 inhibitor C

Targets:
1. CDKN2C down-regulates CDK4 by binding. PMID 8891723
2. CDKN2C down-regulates CDK6 by binding. PMID 8891723